RHEA:19633: L-erythro-3,5-diaminohexanoate dehydrogenase

Enzyme classification: EC 1.4.1.11, L-erythro-3,5-diaminohexanoate dehydrogenase
Equation: (3S,5S)-3,5-diaminohexanoate + NAD(+) + H2O = (5S)-5-amino-3-oxohexanoate + NH4(+) + NADH + H(+)
Participants:
- (3S,5S)-3,5-diaminohexanoate [(3S,5S)-3,5-diammoniohexanoate]: CHEBI:57436; formula C6H15N2O2, charge 1; SMILES C[C@H]([NH3+])C[C@H]([NH3+])CC(=O)[O-]
- NAD(+) [NAD(1−)]: CHEBI:57540; formula C21H26N7O14P2, charge -1; SMILES NC(=O)c1ccc[n+]([C@@H]2O[C@H](COP(=O)([O-])OP(=O)([O-])OC[C@H]3O[C@@H](n4cnc5c(N)ncnc54)[C@H](O)[C@@H]3O)[C@@H](O)[C@H]2O)c1
- H2O [water]: CHEBI:15377; formula H2O, charge 0; SMILES O
- (5S)-5-amino-3-oxohexanoate [(5S)-5-amino-3-oxohexanoic acid zwitterion]: CHEBI:58523; formula C6H11NO3, charge 0; SMILES C[C@H]([NH3+])CC(=O)CC(=O)[O-]
- NH4(+) [ammonium]: CHEBI:28938; formula H4N, charge 1; SMILES [NH4+]
- NADH [NADH(2−)]: CHEBI:57945; formula C21H27N7O14P2, charge -2; SMILES NC(=O)C1=CN([C@@H]2O[C@H](COP(=O)([O-])OP(=O)([O-])OC[C@H]3O[C@@H](n4cnc5c(N)ncnc54)[C@H](O)[C@@H]3O)[C@@H](O)[C@H]2O)C=CC1
- H(+) [hydron]: CHEBI:15378; formula H, charge 1; SMILES [H+]
Reaction SMILES (left to right): C[C@H]([NH3+])C[C@H]([NH3+])CC(=O)[O-].NC(=O)C1=CC=C[N+]([C@@H]2O[C@H](COP(=O)([O-])OP(=O)([O-])OC[C@H]3O[C@@H](N4C=NC5=C4N=CN=C5N)[C@H](O)[C@@H]3O)[C@@H](O)[C@H]2O)=C1.[H]O[H]>>C[C@H]([NH3+])CC(=O)CC(=O)[O-].[H][N+]([H])([H])[H].NC(=O)C1=CN([C@@H]2O[C@H](COP(=O)([O-])OP(=O)([O-])OC[C@H]3O[C@@H](N4C=NC5=C4N=CN=C5N)[C@H](O)[C@@H]3O)[C@@H](O)[C@H]2O)C=CC1.[H+]
Status: approved, chemically balanced.
Gene Ontology function: GO:0047124 L-erythro-3,5-diaminohexanoate dehydrogenase activity
Cross-references: MetaCyc 1.4.1.11-RXN; KEGG R03349
Specific form of: a secondary alkyl amine + NAD(+) + H2O = a ketone + NH4(+) + NADH + H(+) (RHEA:74175)

Enzymes curated in Swiss-Prot (2 proteins, 2 organisms):
- Fusobacterium nucleatum subsp. nucleatum (strain ATCC 25586 / DSM 15643 / BCRC 10681 / CIP 101130 / JCM 8532 / KCTC 2640 / LMG 13131 / VPI 4355): kdd, L-erythro-3,5-diaminohexanoate dehydrogenase (Q8RHX3; experimental; PMID:17166837, PMID:6811551)
- Acetoanaerobium sticklandii (strain ATCC 12662 / DSM 519 / JCM 1433 / CCUG 9281 / NCIMB 10654 / HF) (Clostridium sticklandii): kdd, L-erythro-3,5-diaminohexanoate dehydrogenase (E3PRJ9; by similarity)

Literature: PMID:6811551, PMID:4344229
